A compound

Properties
Formula: C9H10O3
Exact mass: 166.0630
Mol weight: 166.17

Reactions
this compound + NAD+ + H2O <=> Homovanillate + NADH + H+ (R04888, EC 1.2.1.5)
this compound + NADP+ + H2O <=> Homovanillate + NADPH + H+ (R04889, EC 1.2.1.5)
3-Methoxytyramine + H2O + Oxygen <=> this compound + Hydrogen peroxide + Ammonia (R04890, EC 1.4.3.4)

Pathways
Tyrosine metabolism (map00350)
Metabolic pathways (map01100)

The compound described above: 3-Methoxy-4-hydroxyphenylacetaldehyde
KEGG compound C05581
Also called: (4-Hydroxy-3-methoxyphenyl)acetaldehyde; Homovanillin

Cross-references
CAS: 5703-24-2
PubChem: 7907
ChEBI: 28111
J-GLOBAL: J13.618B
